Pathway figure: Tumor progression toward cancer metastasis
Paper: Apoptotic and Nonapoptotic Activities of Pterostilbene against Cancer. Rong-Jane Chen, et al. Int J Mol Sci. 2018 Jan;19(1):287. PMC5796233, Figure 1
Text mining of the figure suggests these Homo sapiens genes: CTNNB1, VCAM1, FAS, MIR17, PTEN, CDH1

Caption: Genes and pathways involved in the tumor progression toward cancer metastasis. Metastasis is the final stage of a chronic tumor progression, starting from tumor transformation followed by early progression within the primary tumor tissues, blood-borne to become circulating tumor cells (CTCs), colonization into distant organs in which pre-metastatic niche has been built, and outgrowth as secondary tumor tissues. Listed are signaling pathways associated with intrinsic and extrinsic stimulations for apoptosis and with apoptosis-independent activities. Note: The genes marked in green are considered tumor suppressive and in red oncogenic. The arrows with broken lines indicate the directions and locations toward which particular cells are moving. The corresponding full names abbreviated are listed as follows: TMEs, tumor microenvironments; ECM, extracellular matrix; micro, micrometastasis; macro, macrometastasis; FN, fibronectin; BMDC, bone marrow derived cells; TNF, tumor necrosis factor family, ptw, pathway; mig, migration; inv, invasion.
